L-methionine biosynthesis via de novo pathway in Bacteroides fragilis (strain YCH46)

Class: Amino-acid biosynthesis

Sub-pathway: O-acetyl-L-homoserine from L-homoserine
Step 1 of 1: Homoserine O-acetyltransferase, gene metAA (BF0598), UniProt Q64YS9, EC 2.3.1.31
  L-homoserine + acetyl-CoA = O-acetyl-L-homoserine + CoA [RHEA:13701]
  Location: Cytoplasm
  Function: Transfers an acetyl group from acetyl-CoA to L-homoserine, forming acetyl-L-homoserine.
  Evidence for the pathway: by sequence model
